adolapin
Homo sapiens, Comparative Toxicogenomics Database, MeSH C034201

Adolapin results in decreased activity of protein:
- ALOX15 (PMID 2996298)
